Pathway: selenocysteinyl-tRNA(Sec) biosynthesis
Organism: Dehalococcoides mccartyi (strain ATCC BAA-2266 / KCTC 15142 / 195) (Dehalococcoides ethenogenes (strain 195))

Class: Aminoacyl-tRNA biosynthesis

Sub-pathway: L-seryl-tRNA(Sec) from L-serine and tRNA(Sec)
Step 1 of 1: Serine--tRNA ligase, gene serS (DET0577), UniProt Q3Z8Y0, EC 6.1.1.11
  tRNA(Ser) + L-serine + ATP = L-seryl-tRNA(Ser) + AMP + diphosphate + H(+) [RHEA:12292]
  tRNA(Sec) + L-serine + ATP = L-seryl-tRNA(Sec) + AMP + diphosphate + H(+) [RHEA:42580]
  Location: Cytoplasm
  Evidence for the pathway: by sequence model
